MNXR198122: 2,3-diketo-5-methylthiopentyl-1-phosphate keto---enol-isomerase

Reaction: 2-Hydroxy-3-keto-5-methylthiopentenyl-1-phosphate (MNXM1371685) = 5-methylsulfanyl-2,3-dioxopentyl phosphate (MNXM162358) + 2 H(+) (MNXM1)
Mass and charge balanced.
Compounds:
- 2-Hydroxy-3-keto-5-methylthiopentenyl-1-phosphate (MNXM1371685; keggC:C15651), C6H11O6PS, charge 0, SMILES CSCCC(=O)/C(O)=C/OP(=O)(O)O
- 5-methylsulfanyl-2,3-dioxopentyl phosphate (MNXM162358; chebi:58828), C6H9O6PS, charge -2, SMILES CSCCC(=O)C(=O)COP(=O)([O-])[O-]
- H(+) (MNXM1; mnx:PROTON), H, charge 1, SMILES [H+]
EC numbers: 3.1.3.77 (acireductone synthase); 5.3.2.5 (2,3-diketo-5-methylthiopentyl-1-phosphate enolase)

The same reaction in each source database:
- KEGG R07393 (2,3-diketo-5-methylthiopentyl-1-phosphate keto---enol-isomerase): 2,3-Diketo-5-methylthiopentyl-1-phosphate <=> 2-Hydroxy-3-keto-5-methylthiopentenyl-1-phosphate
- MetaCyc R82-RXN: 5-(methylsulfanyl)-2,3-dioxopentyl 1-phosphate => H+ + 2-hydroxy-5-(methylsulfanyl)-3-oxopent-1-enyl 1-phosphate
- VMH HKMPPI: 2-Hydroxy-3-keto-5-methylthiopentenyl-1-phosphate => 2,3-diketo-5-methylthio-1-phosphopentane
